MNXR142808: Dolichyl-phosphate-glucose-glycolipid alpha-glucosyltransferase (uterus)

Reaction: Alpha-D-Glucosyl-(alpha-D-mannosyl)8-beta-D-mannosyl-diacetylchitobiosyldiphosphodolichol, human uterine homolog + Dolichyl beta-D-glucosyl phosphate, human uterine homolog = Dolichol phosphate, human uterine homolog + (alpha-D-Glucosyl)2-(alpha-D-mannosyl)8-beta-D-mannosyl-diacetylchitobiosyldiphosphodolichol, human uterine homolog
Not balanced or not checked.
Compounds:
- Alpha-D-Glucosyl-(alpha-D-mannosyl)8-beta-D-mannosyl-diacetylchitobiosyldiphosphodolichol, human uterine homolog (MNXM10654; biggM:g1m8mpdol_U)
- Dolichyl beta-D-glucosyl phosphate, human uterine homolog (MNXM1103973; biggM:dolglcp_U), C31H55O9P, charge 0, SMILES CC(C)=CCC/C(C)=C/CC/C(C)=C/CC/C(C)=C\CCC(C)CCOP(=O)(O)O[C@@H]1O[C@H](CO)[C@@H](O)[C@H](O)[C@H]1O
- Dolichol phosphate, human uterine homolog (MNXM1107956; biggM:dolp_U), C25H43O4P, charge -2, SMILES CC(C)=CCC/C(C)=C/CC/C(C)=C/CC/C(C)=C\CCC(C)CCOP(=O)([O-])[O-]
- (alpha-D-Glucosyl)2-(alpha-D-mannosyl)8-beta-D-mannosyl-diacetylchitobiosyldiphosphodolichol, human uterine homolog (MNXM9440; biggM:g2m8mpdol_U)

The same reaction in each source database:
- BiGG DOLPGT2_Uer (Dolichyl-phosphate-glucose-glycolipid alpha-glucosyltransferase (uterus)): H+ + 0.1 Dolichol phosphate, human uterine homolog + 0.1 (alpha-D-Glucosyl)2-(alpha-D-mannosyl)8-beta-D-mannosyl-diacetylchitobiosyldiphosphodolichol, human uterine homolog = 0.1 Dolichyl beta-D-glucosyl phosphate, human uterine homolog + 0.1 Alpha-D-Glucosyl-(alpha-D-mannosyl)8-beta-D-mannosyl-diacetylchitobiosyldiphosphodolichol, human uterine homolog
